L-methionine biosynthesis via de novo pathway in Nocardia farcinica (strain IFM 10152)

Class: Amino-acid biosynthesis

Sub-pathway: O-acetyl-L-homoserine from L-homoserine
Step 1 of 1: Homoserine O-acetyltransferase, gene metXA (NFA_9220), UniProt Q5Z1C4, EC 2.3.1.31
  L-homoserine + acetyl-CoA = O-acetyl-L-homoserine + CoA [RHEA:13701]
  Location: Cytoplasm
  Function: Transfers an acetyl group from acetyl-CoA to L-homoserine, forming acetyl-L-homoserine.
  Evidence for the pathway: by sequence model
